Kinetic measurements of one enzymatic reaction
Escherichia coli: acid phosphatase (EC 3.1.3.2).
  forward direction; rate law Michaelis-Menten; recombinant; pH 6, 37 °C; Km(2'-Deoxyadenosine 3'-phosphate) 1.5e-06 M, kcat 27 s^-1, concentration(unknown compound) 1.42e-08 M, kcat/Km(2'-Deoxyadenosine 3'-phosphate) 1.8e+07 M^-1 s^-1

Reaction: H2O + 2'-Deoxyadenosine 3'-phosphate <-> Phosphate + Deoxyadenosine (SABIO-RK)
MetaNetX Reaction: MNXR118744
MetaCyc Reaction: RXN-14524